N-acetylneuraminate degradation in Clostridium botulinum (strain Kyoto / Type A2)

Class: Amino-sugar metabolism

Sub-pathway: D-fructose 6-phosphate from N-acetylneuraminate
Step 5 of 5: Glucosamine-6-phosphate deaminase, gene nagB (CLM_3197), UniProt C1FV12, EC 3.5.99.6
  alpha-D-glucosamine 6-phosphate + H2O = beta-D-fructose 6-phosphate + NH4(+) [RHEA:12172]
  Function: Catalyzes the reversible isomerization-deamination of glucosamine 6-phosphate (GlcN6P) to form fructose 6-phosphate (Fru6P) and ammonium ion.
  Evidence for the pathway: by sequence model
